A compound

Properties
- Formula: C35H54N7O18P3S
- Exact mass: 985.2459
- Mol weight: 985.83

Reactions
- OPC4-CoA + FAD <=> this compound + FADH2 (R07896, EC 1.3.3.6)
- 3-Hydroxy-OPC4-CoA <=> this compound + H2O (R07897, EC 4.2.1.17, 4.2.1.74)

Pathways
- alpha-Linolenic acid metabolism (map00592)
- Metabolic pathways (map01100)
- Biosynthesis of secondary metabolites (map01110)

Modules
- Jasmonic acid biosynthesis (M00113)

Classification
- Lipids > FA  Fatty acyls > FA07 Fatty esters > FA0705 Fatty acyl CoAs

The compound described above: trans-2-Enoyl-OPC4-CoA
KEGG compound C16336

Cross-references
- PubChem: 47205644
- ChEBI: 80457
- LIPIDMAPS: LMFA07050380
- J-GLOBAL: J2.802.273E
